KCNH8 (potassium voltage-gated channel, subfamily H (eag-related), member 8)
Signalling relations curated in SPIKE. Organism: Homo sapiens.

Upstream: CREB1 activates (+) KCNH8 by transcription regulation. CREB1 TF target genes [Sherman 2010, PMID 20864035]